Relations of Homo sapiens KRT18P63 in Comparative Toxicogenomics Database, through Pathway Commons

KRT18P63 is affected by aristolochic acid A [PMID 33212167].